EC 2.5.1.48, cystathionine gamma-synthase (SABIO-RK enzyme)
Other names: cystathionine synthetase; O4-succinyl-L-homoserine:L-cysteine S-(3-amino-3-carboxypropyl)transferase; O-succinyl-L-homoserine succinate-lyase (adding cysteine); O-succinylhomoserine (thiol)-lyase; homoserine O-transsuccinylase; O-succinylhomoserine synthase; O-succinylhomoserine synthetase; cystathionine synthase; homoserine transsuccinylase; 4-O-succinyl-L-homoserine:L-cysteine S-(3-amino-3-carboxypropyl)transferase
Class: Transferases > Transferring alkyl or aryl groups, other than methyl groups > Transferring alkyl or aryl groups, other than methyl groups

Reactions measured:
- H2O + O-Succinyl-L-homoserine <-> NH3 + Succinate + 2-Oxobutyrate
- O-Succinyl-L-homoserine + Sulfide <-> Succinate + L-Homocysteine
- Succinate + Cystathionine <-> L-Cysteine + O-Succinyl-L-homoserine
- O-Acetyl-L-serine + Thiosulfate <-> Acetate + S-Sulfo-L-cysteine
- L-Cysteine + O-Succinyl-L-homoserine <-> Succinate + L-Cystathionine
- Selenocysteine + O-Phosphorylhomoserine <-> Phosphate + Selenocystathionine
- Selenocysteine + O-Acetylhomoserine <-> Acetate + Selenocystathionine
- Selenocysteine + O-Succinylhomoserine <-> Succinate + Selenocystathionine
- L-Cysteine + 2 O-Succinyl-L-homoserine <-> Pyruvate + NH3 + 2 Succinate + L-Cystathionine
- O-Succinyl-L-homoserine <-> Pyruvate + NH3 + Succinate
- L-Cysteine + O-Phospho-L-homoserine <-> Phosphate + L-Cystathionine
- O-Phospho-L-homoserine + Sulfide <-> Phosphate + L-Homocysteine
- H2O + O-Phospho-L-homoserine <-> Phosphate + NH3 + 2-Oxobutyrate
- O-Phospho-L-homoserine + L-Cysteine methylester <-> Phosphate + S-(L-2-Amino-2-methoxycarbonyl)-L-homocysteine
- 2-Mercaptoethanol + O-Phospho-L-homoserine <-> Phosphate + S-Ethyl-L-homocysteine
- O-Phospho-L-homoserine + Sodium sulfide <-> L-Homocysteine + Sodium phosphate